A mathematical model (Homo sapiens)

Compartments: cell (size 1) BTO:0000142

Species
- X: initial 0.00427219; fixed; BTO:0002774. Amyloid aggregation growth measured as absorbance at 600 nm, relative ThT fluorescence intensity (%) and ThT fluorescence intensity at 482 nm or 490 nm. Units: absorbance units (AU) or (%).
- Xm: initial 0.972655; fixed. Maximum aggregation growth. Units: Au or %
- Vm: initial 0.239401; fixed. Maximum aggregation rate. Units: AU h-1, Au d-1 or % h-1
- Lambda: initial 3.47731; fixed. Lag phase. Units: h or d

Rules and equations
- Xm = xm * (1 - kx * (1 - exp((-ln(2)) * (C / mx)^ax)))
- Vm = vm * (1 - kv * (1 - exp((-ln(2)) * (C / mv)^av)))
- Lambda = lambda * (1 + klambda * (1 - exp((-ln(2)) * (C / mlambda)^alambda)))
- X = Xm / (1 + exp(2 + 4 * Vm / Xm * (Lambda - time)))

Parameters
xm = 1; vm = 0.25; lambda = 3; kx = 1; mx = 5; ax = 2; kv = 1; mv = 4; av = 2; klambda = 1; mlambda = 2; alambda = 2
C = 1

This is Vazquez2014 - Chemical inhibition from amyloid protein aggregation kinetics (BioModels BIOMD0000000532).

Organism: Homo sapiens
Publication: PMID 24572069
Annotated as: GO:1990000, GO:0070841

Vazquez2014 - Chemical inhibition from amyloid protein aggregation kinetics
This model is described in the article:
Modeling of chemical inhibition from amyloid protein aggregation kinetics.
Vázquez JA.
BMC Pharmacol Toxicol 2014; 15(1): 9
Abstract:
BACKGROUNDS: The process of amyloid proteins aggregation causes several human neuropathologies. In some cases, e.g. fibrillar deposits of insulin, the problems are generated in the processes of production and purification of protein and in the pump devices or injectable preparations for diabetics. Experimental kinetics and adequate modelling of chemical inhibition from amyloid aggregation are of practical importance in order to study the viable processing, formulation and storage as well as to predict and optimize the best conditions to reduce the effect of protein nucleation. RESULTS: In this manuscript, experimental data of insulin, A?42 amyloid protein and apomyoglobin fibrillation from recent bibliography were selected to evaluate the capability of a bivariate sigmoid equation to model them. The mathematical functions (logistic combined with Weibull equation) were used in reparameterized form and the effect of inhibitor concentrations on kinetic parameters from logistic equation were perfectly defined and explained. The surfaces of data were accurately described by proposed model and the presented analysis characterized the inhibitory influence on the protein aggregation by several chemicals. Discrimination between true and apparent inhibitors was also confirmed by the bivariate equation. EGCG for insulin (working at pH?=?7.4/T?=?37°C) and taiwaniaflavone for A?42 were the compounds studied that shown the greatest inhibition capacity. CONCLUSIONS: An accurate, simple and effective model to investigate the inhibition of chemicals on amyloid protein aggregation has been developed. The equation could be useful for the clear quantification of inhibitor potential of chemicals and rigorous comparison among them.